Microbial, sugar-based, solvent production pathways for alcohols, terpenoids, and aromatic compounds
Increasing Solvent Tolerance to Improve Microbial Production of Alcohols, Terpenoids and Aromatics. Thomas Schalck, et al. Microorganisms. 2021 Feb;9(2):249. PMC7912173, F1

Overview of the microbial, sugar-based, solvent production pathways for alcohols, terpenoids, and aromatic compounds. (1) Aromatics (yellow) are predominantly based on Tyr(osine) and synthesized through the shikimate (Shik.) pathway [,]. (2) Alcohols (blue) are derived from metabolic routes such as glycolysis, fatty acid biosynthesis (FAB), and the branched amino acids pathway (such as Val(ine)) [,]. (3) Terpenoids (orange) are derived from the isopentenyl pyrophosphate (IPP) or dimethylallyl pyrophosphate (DMAPP) precursors which emerge from the 1-deoxy-D-xylulose 5-phosphate (DXP) or mevalonate (MEV) isoprenoid pathways [,,]. Abbreviations: PP, pentose-phosphate; E4P, erythrose-4-phosphate; DHAP, dihydroxy-acetone phosphate; G3P, glyceraldehyde-3-phosphate; PYR, pyruvate; Ac-coA, acetyl-coenzyme A; AcAc-coA, acetoacetyl-coenzyme A; EtOH, ethanol; (i-)BuOH, (iso-)butanol; LCFA, long-chain fatty alcohols; α-Pin, α-pinene; Far, farnesene; PhOH, phenol and OH-styr, hydroxy-styrene.
